FBP1 (Homo sapiens): relations recorded in PathBank
Pathway Commons derived these pairs by rule from the database's reactions. Any PMIDs belong to those reactions, and may not test the pair.

FBP1 catalyses a step that follows the step catalysed by CBS; MTHFD1; MTHFD2; PFKM.
FBP1 catalyses a step that precedes the step catalysed by GFPT1 [PMID 1460020, 8387495, 9382095, 9678974, 10198162, 11842094 and 1 more]; MTAP; NT5C2; PFKM; PYGL; TYMP; UPP2.